Enzyme: atrolysin B
EC 3.4.24.41
Class: Hydrolases > Acting on peptide bonds (peptidases) > Metalloendopeptidases
Also called: Crotalus atrox metalloendopeptidase b; hemorrhagic toxin b; Ht-b

## Reaction
  Cleavage of His5!Leu, His10!Leu, Ala14!Leu, Tyr16!Leu and Gly23!Phe of insulin B chain
  identical to the cleavage of insulin B chain by atrolysin C. Also cleaves !Ser bonds in glucagon

## Comment
  From the venom of the western diamondback rattlesnake (Crotalus atrox). In peptidase family M12 (astacin family)

## History
  EC 3.4.24.41 created 1992

## References
  Bjarnason JB and Tu AT. Hemorrhagic toxins from Western diamondback rattlesnake (Crotalus atrox) venom: isolation and characterization of five toxins and the role of zinc in hemorrhagic toxin e. Biochemistry 17:3395-404 (1978) PMID:210790
  Bjarnason JB et al. Studies on the mechanism of hemorrhage production by five proteolytic hemorrhagic toxins from Crotalus atrox venom. Biol Chem Hoppe Seyler 369 Suppl:121-9 (1988) PMID:3060135
